Organism: Homo sapiens

Regulation collected from pathway and interaction resources:
- FOSB+JUN complex induces transcription of [this gene product] [ExTRI, NTNU.Curated; PMID 23552700]
- FOSB+JUNB complex induces transcription of [this gene product] [ExTRI, NTNU.Curated; PMID 23552700]
- FOSB+JUND complex induces transcription of [this gene product] [ExTRI, NTNU.Curated; PMID 23552700]
- FOSL1+JUN complex induces transcription of [this gene product] [ExTRI, NTNU.Curated; PMID 23552700]
- FOSL1+JUNB complex induces transcription of [this gene product] [ExTRI, NTNU.Curated; PMID 23552700]
- FOSL1+JUND complex induces transcription of [this gene product] [ExTRI, NTNU.Curated; PMID 23552700]
- FOSL2+JUN complex induces transcription of [this gene product] [ExTRI, NTNU.Curated; PMID 23552700]
- FOSL2+JUNB complex induces transcription of [this gene product] [ExTRI, NTNU.Curated; PMID 23552700]
- FOSL2+JUND complex induces transcription of [this gene product] [ExTRI, NTNU.Curated; PMID 23552700]
- FOS+JUN complex induces transcription of [this gene product] [ExTRI, NTNU.Curated; PMID 23552700]
- FOS+JUNB complex induces transcription of [this gene product] [ExTRI, NTNU.Curated; PMID 23552700]
- FOS+JUND complex induces transcription of [this gene product] [ExTRI, NTNU.Curated; PMID 23552700]
- JUN complex induces transcription of [this gene product] [ExTRI, NTNU.Curated; PMID 23552700]
- JUN (Transcription factor Jun) induces transcription of [this gene product] [NTNU.Curated; PMID 23552700]
- JUNB complex induces transcription of [this gene product] [ExTRI, NTNU.Curated; PMID 23552700]
- JUNB+JUND complex induces transcription of [this gene product] [ExTRI, NTNU.Curated; PMID 23552700]
- JUND complex induces transcription of [this gene product] [ExTRI, NTNU.Curated; PMID 23552700]
- JUND (Transcription factor JunD) induces transcription of [this gene product] [ExTRI, NTNU.Curated; PMID 23552700]
- JUN+JUNB complex induces transcription of [this gene product] [ExTRI, NTNU.Curated; PMID 23552700]
- JUN+JUND complex induces transcription of [this gene product] [ExTRI, NTNU.Curated; PMID 23552700]
- Binding partners, no direction known: TP53BP2 [HINT, HuRI; PMID 24366813]

Intercellular roles and location: intracellular

Target: RASSF10
Identifier: A6NK89
Protein name: Ras association domain-containing protein 10